MNXR153190: chlorophyllase

Reaction: H(+) (MNXM1) + phytol (MNXM2712) + chlorophyllide a (MNXM735407) = chlorophyll a (MNXM736584) + H2O (WATER)
Mass and charge balanced.
EC numbers: 3.1.1.14 (chlorophyllase)

The same reaction in each source database:
- MetaCyc RXN-7738: chlorophyll a + H2O => H+ + chlorophyllide a + phytol
